# NAP1L5 (nucleosome assembly protein 1 like 5)

Organism: Homo sapiens
Source: CollecTRI2
Regulator class: candidate transcription cofactor
Content: signed links from curated resources and from text mining of abstracts (ExTRI2); counts in brackets are statements of an increase or a decrease

Repressed targets (1):
- PHLPP1 (PH domain and leucine rich repeat protein phosphatase 1): ExTRI2 (0 up, 2 down); PMID 37717692

Targets with no sign in the literature, given a positive sign by the database's default rules (2):
- HERC3 (HECT and RLD domain containing E3 ubiquitin protein ligase 3): ExTRI2; PMID 15465498
- MYH9 (myosin heavy chain 9): ExTRI2; PMID 36374212
